CDC42BPG: innate immunity interactions
Curated in InnateDB. Organism: Homo sapiens.

Complex of 22 interactors (physical association). anti tag coimmunoprecipitation, epithelial cell, embryonic kidney cell line, PMID 21903422